Organism: Pongo abelii (Sumatran orangutan) (Pongo pygmaeus abelii)

Sub-pathway: L-asparagine from L-aspartate (L-Gln route)
Step 1 of 1: Asparagine synthetase [glutamine-hydrolyzing], gene ASNS, UniProt Q5R6W9, EC 3.5.1.2, 6.3.5.4
  L-aspartate + L-glutamine + ATP + H2O => L-asparagine + L-glutamate + AMP + diphosphate + H(+) [RHEA:12228]
  L-glutamine + H2O => L-glutamate + NH4(+) [RHEA:15889]
  L-aspartate + NH4(+) + ATP => L-asparagine + AMP + diphosphate + H(+) [RHEA:11372]

Pathway: L-asparagine biosynthesis (amino-acid biosynthesis) in Pongo abelii (Sumatran orangutan) (Pongo pygmaeus abelii).
